A compound

Reactions
- 2 alpha-Isomaltosyl-(1->4)-maltotriose <=> this compound + Maltotriose (R12984, EC 2.4.1.387)
- this compound <=> Cyclobis-1,6-alpha-nigerosyl + Maltotriose (R12985, EC 2.4.1.387)

This compound is alpha-Isomaltosyl-(1->3)-alpha-isomaltosyl-(1->4)-maltotriose.
KEGG compound C22498
